hydroxyethyl methacrylate
Homo sapiens, Comparative Toxicogenomics Database, MeSH C005044

Hydroxyethyl methacrylate results in increased expression of mRNA:
- ADM, AKR1C2, AKR1C3, ALDH3A2, DNAJB4, FBXO30, FTH1, FTH1P20, FTH1P8, GCLC, GCLM, HMOX1, HSPA1A, HSPA1B, MAP3K14, MRPL19, NQO1, OSGIN1, SPSB1, SQSTM1, SRXN1, TXNRD1, UGDH (PMID 30497689)
- BECN1, CASP9, MAP1LC3B (PMID 28184909)

Hydroxyethyl methacrylate results in increased expression of protein:
- GCLC, GCLM, HMOX1, NFE2L2, NQO1, SQSTM1 (PMID 30497689)
- ATG5, BECN1, MAP1LC3B (PMID 28184909)

Hydroxyethyl methacrylate results in decreased expression of mRNA:
- COL1A1 (PMID 20668299)
- CXCL8 (PMID 30517439)

Hydroxyethyl methacrylate results in decreased expression of protein:
- COL1A1 (PMID 20668299)
- CXCL12 (PMID 30517439)

Hydroxyethyl methacrylate results in decreased secretion of protein:
- IL6, VEGFA (PMID 19176594)

Hydroxyethyl methacrylate results in increased activity of protein:
- CASP3 (PMID 33248029)

Hydroxyethyl methacrylate results in increased secretion of protein:
- FGF2 (PMID 19176594)

Hydroxyethyl methacrylate results in increased cleavage of protein:
- PARP1 (PMID 28184909)

Interactions in context:
- 3-(4-methylphenylsulfonyl)-2-propenenitrile inhibits the reaction [hydroxyethyl methacrylate results in increased expression of ATG5 protein] (PMID 28184909)
- 3-methyladenine inhibits the reaction [hydroxyethyl methacrylate results in increased expression of ATG5 protein] (PMID 28184909)
- Chloroquine inhibits the reaction [hydroxyethyl methacrylate results in increased expression of ATG5 protein] (PMID 28184909)
- 3-(4-methylphenylsulfonyl)-2-propenenitrile inhibits the reaction [hydroxyethyl methacrylate results in increased expression of BECN1 protein] (PMID 28184909)
- 3-methyladenine inhibits the reaction [hydroxyethyl methacrylate results in increased expression of BECN1 protein] (PMID 28184909)
- Chloroquine inhibits the reaction [hydroxyethyl methacrylate results in increased expression of BECN1 protein] (PMID 28184909)
- Ascorbic Acid inhibits the reaction [hydroxyethyl methacrylate results in increased activity of CASP3 protein] (PMID 33248029)
- 3-(4-methylphenylsulfonyl)-2-propenenitrile inhibits the reaction [hydroxyethyl methacrylate results in increased expression of CASP9 mRNA] (PMID 28184909)
- 3-methyladenine inhibits the reaction [hydroxyethyl methacrylate results in increased expression of CASP9 mRNA] (PMID 28184909)
- Chloroquine inhibits the reaction [hydroxyethyl methacrylate results in increased expression of CASP9 mRNA] (PMID 28184909)
- Ascorbic Acid inhibits the reaction [hydroxyethyl methacrylate results in increased degradation of CAT mRNA] (PMID 33248029)
- hydroxyethyl methacrylate results in increased expression of and results in increased degradation of CAT mRNA (PMID 33248029)
- Acetylcysteine inhibits the reaction [hydroxyethyl methacrylate results in increased secretion of FGF2 protein] (PMID 19176594)
- pyrazolanthrone inhibits the reaction [hydroxyethyl methacrylate results in increased secretion of FGF2 protein] (PMID 19176594)
- 3-(4-methylphenylsulfonyl)-2-propenenitrile inhibits the reaction [hydroxyethyl methacrylate results in increased expression of MAP1LC3B mRNA] (PMID 28184909)
- 3-(4-methylphenylsulfonyl)-2-propenenitrile inhibits the reaction [hydroxyethyl methacrylate results in increased expression of MAP1LC3B protein] (PMID 28184909)
- NFKBIA protein affects the reaction [Acetylcysteine results in decreased susceptibility to hydroxyethyl methacrylate] (PMID 19176594)
- NFKBIA protein results in increased susceptibility to hydroxyethyl methacrylate (PMID 19176594)
- 3-(4-methylphenylsulfonyl)-2-propenenitrile inhibits the reaction [hydroxyethyl methacrylate results in increased cleavage of PARP1 protein] (PMID 28184909)
- Acetylcysteine inhibits the reaction [hydroxyethyl methacrylate affects the localization of and results in decreased activity of RELA protein] (PMID 19176594)
- hydroxyethyl methacrylate affects the localization of and results in decreased activity of RELA protein (PMID 19176594)
- hydroxyethyl methacrylate affects the localization of and results in increased phosphorylation of and results in increased activity of RELA protein (PMID 28184909)
- hydroxyethyl methacrylate inhibits the reaction [TNF protein results in increased activity of RELA protein] (PMID 19176594)
- Acetylcysteine inhibits the reaction [hydroxyethyl methacrylate results in decreased secretion of VEGFA protein] (PMID 19176594)
- pyrazolanthrone inhibits the reaction [hydroxyethyl methacrylate results in decreased secretion of VEGFA protein] (PMID 19176594)

Effects on cell and tissue processes:
- Ascorbic Acid inhibits the reaction [hydroxyethyl methacrylate results in increased cell death], in Odontoblasts, Cell Line (PMID 33248029)
- hydroxyethyl methacrylate results in increased cell death, in Odontoblasts, Cell Line (PMID 33248029)
- Ascorbic Acid inhibits the reaction [hydroxyethyl methacrylate results in decreased cellular metabolic process], in Odontoblasts, Cell Line (PMID 33248029)
- hydroxyethyl methacrylate results in decreased cellular metabolic process, in Odontoblasts, Cell Line (PMID 33248029)
- hydroxyethyl methacrylate results in decreased glutathione biosynthetic process, in Lung, Epithelial Cells, Cell Line (PMID 30497689)
- Ascorbic Acid inhibits the reaction [[hydroxyethyl methacrylate affects lipid catabolic process] which results in increased abundance of Malondialdehyde], in Odontoblasts, Cell Line (PMID 33248029)
- hydroxyethyl methacrylate affects lipid catabolic process, in Odontoblasts, Cell Line (PMID 33248029)
- [hydroxyethyl methacrylate affects lipid catabolic process] which results in increased abundance of Malondialdehyde, in Odontoblasts, Cell Line (PMID 33248029)
- Ascorbic Acid inhibits the reaction [hydroxyethyl methacrylate results in increased mitochondrial depolarization], in Odontoblasts, Cell Line, Mitochondria (PMID 33248029)
- hydroxyethyl methacrylate results in increased mitochondrial depolarization, in Odontoblasts, Cell Line, Mitochondria (PMID 33248029)
- 3-(4-methylphenylsulfonyl)-2-propenenitrile inhibits the reaction [hydroxyethyl methacrylate results in increased positive regulation of apoptotic process], in Molar, Dental Pulp, Cells, Cultured (PMID 28184909)
- 3-methyladenine inhibits the reaction [hydroxyethyl methacrylate results in increased positive regulation of apoptotic process], in Molar, Dental Pulp, Cells, Cultured (PMID 28184909)
- Chloroquine inhibits the reaction [hydroxyethyl methacrylate results in increased positive regulation of apoptotic process], in Molar, Dental Pulp, Cells, Cultured (PMID 28184909)
- hydroxyethyl methacrylate results in increased positive regulation of apoptotic process, in Molar, Dental Pulp, Cells, Cultured (PMID 28184909)
- [hydroxyethyl methacrylate results in increased positive regulation of autophagy] which results in increased positive regulation of apoptotic process, in Molar, Dental Pulp, Cells, Cultured (PMID 28184909)
- hydroxyethyl methacrylate results in increased positive regulation of autophagy, in Molar, Dental Pulp, Cells, Cultured (PMID 28184909)
- hydroxyethyl methacrylate results in increased reactive oxygen species biosynthetic process, in Lung, Epithelial Cells, Cell Line (PMID 30497689)
- Ascorbic Acid inhibits the reaction [[hydroxyethyl methacrylate affects reactive oxygen species metabolic process] which results in increased abundance of Reactive Oxygen Species], in Odontoblasts, Cell Line, Intracellular Space (PMID 33248029)
- hydroxyethyl methacrylate affects reactive oxygen species metabolic process, in Odontoblasts, Cell Line, Intracellular Space (PMID 33248029)
- [hydroxyethyl methacrylate affects reactive oxygen species metabolic process] which results in increased abundance of Reactive Oxygen Species, in Odontoblasts, Cell Line, Intracellular Space (PMID 33248029)
